A biochemical reaction

[Equation]
beta-Cryptoxanthin + 2 Reduced acceptor + 2 Oxygen <=> 3-Hydroxyechinenone + 2 Acceptor + 3 H2O

[Compounds]
H2O (C00001, H2O)
Oxygen (C00007, O2)
Acceptor (C00028)
Reduced acceptor (C00030)
beta-Cryptoxanthin (C08591, C40H56O)
3-Hydroxyechinenone (C15966, C40H54O2)

[Substrate-product pairs]
beta-Cryptoxanthin / 3-Hydroxyechinenone (RC01991)

[Pathways]
Carotenoid biosynthesis (map00906)
Biosynthesis of secondary metabolites (map01110)

This reaction is beta-cryptoxanthin,donor:oxygen oxidoreductase (3-hydroxyechinenone-forming).
KEGG reaction R07565

[Enzymes]
zeaxanthin 4-ketolase (EC 1.14.99.64)

[Orthologs]
beta-carotene/zeaxanthin 4-ketolase (crtW, BKT, K09836)

[Comment]
beta-carotene ketolase(crtW)
